SKIC3 (tetratricopeptide repeat domain 37)
Signalling relations curated in SPIKE. Organism: Homo sapiens.

- Interacts with: SMAD9 (Y2H) [PMID 15231748]